Organism: Saccharomyces cerevisiae S288c
Source: YEASTRACT+
Targets: 62 genes: 0 with DNA binding evidence, 62 with expression evidence, 0 with both
Sign: positive means that the factor raises the gene's expression

Microarray analysis - WT vs TF Deletion (indirect evidence; Reimand 2010, PMID 20385592). Strain BY4741; S288C; R1158. Condition: Standard YPD conditions Dataset ewxtracted from The Longhorn Array Database (LAD). Transcription factor gene deletion. Genes positively regulated (28):
YBR089W, OPY1, GPX2, MET6, SSA4, DSE1, PEX14, ARG4, ARO9, AYR1, CWP1, PHD1, UGP1, YKR012C, HIF1, MLO50, ICT1, YLR269C, YOX1, ABF2, PDS5, TOS6, PCL1, CDC21, SCP1,
SVS1, ALD6, SWI1

Microarray analysis - WT vs TF Deletion (indirect evidence; Reimand 2010, PMID 20385592). Strain BY4741; S288C; R1158. Condition: Standard YPD conditions Dataset ewxtracted from The Longhorn Array Database (LAD). Transcription factor gene deletion. Genes negatively regulated (34):
PHO5, MEC1, PHO87, USO1, OMS1, ZRT1, OLE1, SPL2, PHO12, RIX7, GAT3, TIS11, YLR159W, YLR161W, YLR297W, MSS1, RCH1, FET3, NDE1, YMR306C-A, YNL338W, AQR1, IDP3, ENB1, PFK27,
IZH4, IZH2, MCH5, MEK1, FRE3, VTC3, RRP12, PHO11, YOR142W-A

Regulon: THO2 regulon
Systematic name: YNL139C
Product: Tho2p
